# Dpm3, dolichyl-phosphate mannosyltransferase polypeptide 3 (Rattus norvegicus)

Lipid-related gene in the LIPID MAPS Proteome Database (LMP013605). Gene ID 502017. UniProt D3ZIJ5.

Synonyms: RGD1561807;
Alternate names: dolichol-phosphate mannosyltransferase subunit 3;
Map Location: 2q34
KEGG pathways: Metabolic pathways; N-Glycan biosynthesis
Reactome pathways: Asparagine N-linked glycosylation; Biosynthesis of the N-glycan precursor (dolichol lipid-linked oligosaccharide, LLO) and transfer to a nascent protein; Metabolism of proteins; Post-translational modification: synthesis of GPI-anchored proteins; Post-translational protein modification; Synthesis of dolichyl-phosphate mannose; Synthesis of substrates in N-glycan biosythesis
GO function: dolichyl-phosphate beta-D-mannosyltransferase activity (IEA)
GO process: GPI anchor biosynthetic process (IEA); regulation of protein stability (IEA)
GO component: dolichol-phosphate-mannose synthase complex (IEA); integral component of endoplasmic reticulum membrane (IEA)
Domains: Dolichol-phosphate mannosyltransferase subunit 3